Tas2r144
Organism: Mus musculus

Ligands in cell-cell communication lists:
Agt (Angiotensinogen): listed by NicheNet v1; predicted
Apln (Apelin): listed by NicheNet v1; predicted
Ccl19 (C-C motif chemokine 19): listed by NicheNet v1; predicted
Ccl20 (C-C motif chemokine 20): listed by NicheNet v1; predicted
Ccl21a (C-C motif chemokine 21a): listed by NicheNet v1; predicted
Ccl25 (C-C motif chemokine 25): listed by NicheNet v1; predicted
Ccl28 (C-C motif chemokine 28): listed by NicheNet v1; predicted
Ccl5 (C-C motif chemokine 5): listed by NicheNet v1; predicted
Cort (Cortistatin): listed by NicheNet v1; predicted
Cxcl1 (Growth-regulated alpha protein): listed by NicheNet v1; predicted
Cxcl10 (C-X-C motif chemokine 10): listed by NicheNet v1; predicted
Cxcl11 (C-X-C motif chemokine 11): listed by NicheNet v1; predicted
Cxcl12 (Stromal cell-derived factor 1): listed by NicheNet v1; predicted
Cxcl13 (C-X-C motif chemokine 13): listed by NicheNet v1; predicted
Cxcl16 (C-X-C motif chemokine 16): listed by NicheNet v1; predicted
Cxcl2 (C-X-C motif chemokine 2): listed by NicheNet v1; predicted
Cxcl5 (C-X-C motif chemokine 5): listed by NicheNet v1; predicted
Cxcl9 (C-X-C motif chemokine 9): listed by NicheNet v1; predicted
Gal (Galanin peptides): listed by NicheNet v1; predicted
Gm13306: listed by NicheNet v1; predicted
Hc: listed by NicheNet v1; predicted
Insl5 (Insulin-like peptide INSL5): listed by NicheNet v1; predicted
Npy (Pro-neuropeptide Y): listed by NicheNet v1; predicted
Pdyn (Proenkephalin-B): listed by NicheNet v1; predicted
Penk (Proenkephalin-A): listed by NicheNet v1; predicted
Pf4 (Platelet factor 4): listed by NicheNet v1; predicted
Pmch (Pro-MCH): listed by NicheNet v1; predicted
Pnoc (Prepronociceptin): listed by NicheNet v1; predicted
Pomc (Pro-opiomelanocortin): listed by NicheNet v1; predicted
Ppbp: listed by NicheNet v1; predicted
Ppy (Pancreatic polypeptide prohormone): listed by NicheNet v1; predicted
Pyy (Peptide YY): listed by NicheNet v1; predicted
Rln3 (Relaxin-3): listed by NicheNet v1; predicted
Saa1 (Serum amyloid A-1 protein): listed by NicheNet v1; predicted
Sst (Somatostatin): listed by NicheNet v1; predicted